Ephrin-B2/EphA4-mediated activation of endothelial cells (Human)
Organism: Homo sapiens
Type: Gene Ontology causal activity model
Gene products: EFNB2, EPHA4

Steps, upstream to downstream:
1. receptor ligand activity, enabled by EFNB2 [direct assay: PMID 19836338]
   input: EPHA4 [PMID 19836338, PMID 26552760]
   occurs in: plasma membrane (part of macrophage) [PMID 28931592]
   part of: positive regulation of leukocyte adhesion to arterial endothelial cell [PMID 26552760]
   directly positively regulates (+) step 2 (EPHA4 ephrin receptor activity) [direct assay: PMID 19836338]
2. ephrin receptor activity, enabled by EPHA4 [direct assay: PMID 19836338]
   occurs in: plasma membrane (part of endothelial cell) [GO_REF:0000024]
   part of: positive regulation of leukocyte adhesion to arterial endothelial cell [PMID 26552760]